probable transcriptional regulator (PA4914)

Organism: Pseudomonas aeruginosa PAO1
Location: Cytoplasmic
General function: regulation of transcription, DNA-templated
Specific function: sequence-specific DNA binding transcription factor activity